# dhcr7, 7-dehydrocholesterol reductase (Danio rerio)

Lipid-related gene in the LIPID MAPS Proteome Database (LMP011632). Gene ID 378446. UniProt Q7SXF1.

Alternate names: 7-dehydrocholesterol reductase; 7-DHC reductase; sterol Delta(7)-reductase
EC Number: 1.3.1.21
Catalytic Activity: Cholesterol + NADP(+) = cholesta-5,7-dien-3- beta-ol + NADPH.
Function: Production of cholesterol by reduction of C7-C8 double bond of 7-dehydrocholesterol (7-DHC). {ECO:0000250}.
Pathway: Steroid biosynthesis; cholesterol biosynthesis.
Similarity: Belongs to the ERG4/ERG24 family. {ECO:0000305}.
Subcellular Location: Endoplasmic reticulum membrane {ECO:0000250}; Multi-pass membrane protein {ECO:0000250}.
KEGG pathways: Metabolic pathways; Steroid biosynthesis
GO function: 7-dehydrocholesterol reductase activity (IEA)
GO process: cholesterol biosynthetic process (IEA)
GO component: endoplasmic reticulum (IEA); integral component of membrane (IEA)
Domains: Ergosterol biosynthesis ERG4/ERG24; Sterol reductase, conserved site